Left side:
- [aequorin]: GENERIC:14804; reactive part an L-alpha amino acid residue (CHEBI:83228); reactive part coelenterazine-2-hydroperoxide (CHEBI:139323)
- 3 x Ca(2+) [calcium(2+)]: CHEBI:29108; formula Ca, charge 2; SMILES [Ca+2]
Right side:
- [aequorin]--dioxetanone: GENERIC:14806; reactive part Ca(2+) (CHEBI:29108, position A); reactive part Ca(2+) (CHEBI:29108, position B); reactive part Ca(2+) (CHEBI:29108, position C); reactive part an L-alpha amino acid residue (CHEBI:83228); reactive part coelenterazine dioxetanone (CHEBI:139324)
Reaction SMILES (left to right): *N[C@@H](*)C(*)=O.O=C1N2/C=C(C3=CC=C(O)C=C3)\N=C(\CC3=CC=CC=C3)C2=NC1(CC1=CC=C(O)C=C1)OO.[Ca+2].[Ca+2].[Ca+2]>>[Ca+2].[Ca+2].[Ca+2].*N[C@@H](*)C(*)=O.O=C1OOC1(CC1=CC=C(O)C=C1)NC1=C(CC2=CC=CC=C2)N=C(C2=CC=C(O)C=C2)C=N1
Status: approved, chemically balanced.

Literature: PMID:3858813, PMID:4151620, PMID:10830969, PMID:15689515

These participants make up RHEA:55884: [aequorin] + 3 Ca(2+) = [aequorin]--dioxetanone
Cross-references: MetaCyc RXN-18874
